Organism: Methylococcus capsulatus (strain ATCC 33009 / NCIMB 11132 / Bath)

Sub-pathway: 7,8-dihydroneopterin triphosphate from GTP
Step 1 of 1: GTP cyclohydrolase 1, gene folE (MCA1670), UniProt Q607T5, EC 3.5.4.16
  GTP + H2O = 7,8-dihydroneopterin 3'-triphosphate + formate + H(+) [RHEA:17473]
  Evidence for the pathway: by sequence model
Step 1 of 1: GTP cyclohydrolase FolE2, gene folE2 (MCA2318), UniProt Q605G6, EC 3.5.4.16
  GTP + H2O = 7,8-dihydroneopterin 3'-triphosphate + formate + H(+) [RHEA:17473]
  Evidence for the pathway: by sequence model

Pathway: 7,8-dihydroneopterin triphosphate biosynthesis (cofactor biosynthesis) in Methylococcus capsulatus (strain ATCC 33009 / NCIMB 11132 / Bath).
